Organism: Klebsiella aerogenes (Enterobacter aerogenes)

Member: N-acetylmuramic acid 6-phosphate etherase, gene murQ, UniProt Q8GC81, EC 4.2.1.126
  N-acetyl-D-muramate 6-phosphate + H2O = N-acetyl-D-glucosamine 6-phosphate + (R)-lactate [RHEA:26410]
  Evidence for the pathway: by sequence model

Pathway: peptidoglycan recycling (cell wall biogenesis) in Klebsiella aerogenes (Enterobacter aerogenes).
